methylroxarsone (III) (cpd46553) in ModelSEED biochemistry

formula C7H7AsNO4, charge -1, mass 245.066; SMILES C[As](O)c1ccc([O-])c([N+](=O)[O-])c1; InChIKey CMGBPEJYCAHMDU-UHFFFAOYSA-M

Synonyms: (4-hydroxy-3-nitrophenyl)(methyl)arsinous acid; methyl-ROX (III)

MetaCyc CPD-24370

Formed in:
- H2O + S-Adenosyl-L-methionine + Red-Thioredoxin + roxarsone (III)-glutathione complex <=> S-Adenosyl-homocysteine + 2 GSH + H+ + Ox-Thioredoxin + methylroxarsone (III) (rxn58320)
Consumed in:
- O2 + 2 methylroxarsone (III) <=> 2 methylroxarsone (V) (rxn57138)